Pathway figure: Phosprof: pathway analysis database of drug response based on phosphorylation activity measurements
Paper: Phosprof: pathway analysis database of drug response based on phosphorylation activity measurements. Harumi Kagiwada, et al. Database (Oxford). 2022;2022:baac072. PMC9394491, F3

Caption: ‘Pathway’ section. (A) Significant pathways with Up, Down or both (UpDown) signatures are displayed in the tree form, according to the pathway ontology classification of Reactome. The number of signature proteins for pathway analysis can be selected (top 50/100/150/200 or P-value < 0.05). (B) The multi-targeted RTK inhibitor sunitinib malate downregulates the ‘Signaling by Receptor Tyrosine Kinases’ pathways, including the drug target-related pathways (arrowhead).
